12alpha,13alpha-Dihydroxyfumitremorgin C (cpd31224) in ModelSEED biochemistry

formula C22H25N3O5, charge 0, mass 411.1794; SMILES COc1ccc2c3c([nH]c2c1)[C@H](C=C(C)C)N1C(=O)[C@@H]2CCCN2C(=O)[C@]1(O)[C@H]3O; InChIKey CPHRCQUGNAGVIB-FWJAZRMLSA-N

Synonyms: (5aR,6S,12S,14aS)-5a,6-dihydroxy-9-methoxy-12-(2-methylprop-1-en-1-yl)-1,2,3,5a,6,11,12,14a-octahydro-5H,14H-pyrrolo[1'',2'':4',5']pyrazino[1',2':1,6]pyrido[3,4-b]indole-5,14-dione; 12,13-Dihydroxyfumitremorgin C; lanosulin

KEGG C20605; MetaCyc CPD-15268; ChEBI 72764

Formed in:
- 2 NADPH + 2 O2 + 2 H+ + Fumitremorgin C => 2 H2O + 2 NADP + 12alpha,13alpha-Dihydroxyfumitremorgin C (rxn40219, EC 1.14.13.177)
- 2 O2 + 2 Reduced flavin + Fumitremorgin C <=> 2 H2O + 2 H+ + 2 Flavin + 12alpha,13alpha-Dihydroxyfumitremorgin C (rxn48048, EC 1.14.14.119)
- 2 O2 + Fumitremorgin C + 2 reduced [NADPH--hemoprotein reductase] <=> 2 H2O + 2 H+ + 12alpha,13alpha-Dihydroxyfumitremorgin C + 2 oxidized [NADPH--hemoprotein reductase] (rxn50449)
Consumed in:
- DMAPP + 12alpha,13alpha-Dihydroxyfumitremorgin C <=> PPi + Fumitremorgin B (rxn40251, EC 2.5.1.110)